Macrogol ointment (JP19)
KEGG drug D06418
Also called: Solbanon (TN)

## Properties
Formula: H2O(C2H4O)n

## Efficacy
Pharmaceutic aid (ointment base)

## Classification
Anatomical Therapeutic Chemical (ATC) classification > A ALIMENTARY TRACT AND METABOLISM > A06 DRUGS FOR CONSTIPATION > A06A DRUGS FOR CONSTIPATION > A06AD Osmotically acting laxatives > A06AD15 Macrogol
Therapeutic category of drugs in Japan > 7  Agents not mainly for therapeutic purpose > 71  Dispensing medicines > 712  Ointment bases > 7123  Aqueous bases
Risk category of Japanese OTC drugs > Third-class OTC drugs > Inorganic and organic chemicals > Macrogol ointment
Drugs listed in the Japanese Pharmacopoeia > Chemicals

## Comment
Combination of macrogol 400 and macrogol 4000
Therapeutic category: 7123
ATC code: A06AD15
Chemical structure group: DG00076
Product (DG00076): D06418<JP> D06419<JP> D06420<JP> D06421<JP>

## Cross-references
CAS: 25322-68-3
PubChem: 47208074
LigandBox: D06418
J-GLOBAL: J335.604C
